EC 6.1.1.7: alanine-tRNA ligase (BRENDA) (part 2 of 3)
Reaction: ATP + L-alanine + tRNAAla = AMP + diphosphate + L-alanyl-tRNAAla

kcat/KM:
- the wild-type AlaRS editing domain deacylates Ser-tRNAAla with a kcat/Km of 66 mM/s, equivalent to a rate enhancement of 6000 over the rate of enzyme-independent deacylation but only 12.2fold greater than the rate with Ala-tRNAAla. While the E664A and T567G substitutions only minimally decrease kcat/Km, Q584H, I667E, and C666A AlaRS are more compromised in activity, with decreases in kcat/Km in the range of 6fold, 6.6fold, and 15fold. C666A AlaRS is 1.7fold more active on Ala-tRNAAla relative to Ser-tRNAAl. Deacylation rates of Ser-tRNAAla and Ala-tRNAAla in the absence of enzyme are determined by fitting the progress curves to equations describing a first-order decay; Escherichia coli [Pasman 2011]

Specific activity:
- 0.0007 µmol/min/mg (substrate: lipid II L-Ser, strain 159); Streptococcus pneumoniae [De Pascale 2008]
- 0.0009 µmol/min/mg (substrate: lipid II L-Ser, strain Pn16); Streptococcus pneumoniae [De Pascale 2008]
- 0.0087 µmol/min/mg (substrate: lipid II L-Ala, strain Pn16); Streptococcus pneumoniae [De Pascale 2008]
- 0.011 µmol/min/mg (substrate: lipid II L-Ala, strain 159); Streptococcus pneumoniae [De Pascale 2008]
- 0.027 µmol/min/mg (alanyl-tRNA synthesis); Sus scrofa [Webster 1961]
- 0.105 µmol/min/mg (purified enzyme); Thermus thermophilus [Stepanov 2003]
- 0.114 µmol/min/mg (diphosphate-ATP exchange); Sus scrofa [Webster 1961]
- 0.168 µmol/min/mg (alanyl-tRNA synthetase activity); Saccharomyces cerevisiae [Kern 1981]
- 0.2 µmol/min/mg; Saccharomyces cerevisiae [Bhanot 1974]
- 2.4 µmol/min/mg; Escherichia coli [Putney 1981]
- 2.65 µmol/min/mg; Bombyx mori [Nishio 1984]

Function:
- enzyme structure modeling, analysis of the contact surface between linker safety belt, and beta-barrel of the editing domain in modeled human mitochondrial AlaRS, overview; Homo sapiens [Euro 2015]
- the near complete NMR resonance assignment of the 122 amino acid C-Ala domain from Bizionia argentinensis is determined, enzyme structure homology modeling using the X-ray structure of Aquifex aeolicus AlaRS C-Ala domain; Bizionia argentinensis [Smal 2014]
- evolution (the enzyme belongs to the class IIa aminoacyl-tRNA synthestase family); Escherichia coli [Banerjee 2015]
- evolution (the enzyme belongs to the class IIa aminoacyl-tRNA synthestase family. Divergent alanyl-tRNA synthetase genes of Vanderwaltozyma polyspora descended from a common ancestor through whole-genome duplication followed by asymmetric evolution. Cytoplasmic and mitochondrial forms of a eukaryotic aminoacyl-tRNA synthetase (aaRS) are generally encoded by two distinct nuclear genes, one of eukaryotic origin and the other of mitochondrial origin. In most known yeasts, only the mitochondrial-origin alanyl-tRNA synthetase (AlaRS) gene is retained and plays a dual-functional role. In contrast, the yeast Tetrapisispora phaffii possesses two significantly diverged AlaRS gene homologues, one encoding the cytoplasmic form and the other its mitochondrial counterpart. Phylogenetic relationships of yeast AlaRSs, overview); Tetrapisispora phaffii [Chang 2015]
- evolution (the enzyme belongs to the class IIa aminoacyl-tRNA synthestase family. Divergent alanyl-tRNA synthetase genes of Vanderwaltozyma polyspora descended from a common ancestor through whole-genome duplication followed by asymmetric evolution. Cytoplasmic and mitochondrial forms of a eukaryotic aminoacyl-tRNA synthetase (aaRS) are generally encoded by two distinct nuclear genes, one of eukaryotic origin and the other of mitochondrial origin. In most known yeasts, only the mitochondrial-origin alanyl-tRNA synthetase (AlaRS) gene is retained and plays a dual-functional role. In contrast, the yeast Vanderwaltozyma polyspora possesses two significantly diverged AlaRS gene homologues, one encoding the cytoplasmic form and the other its mitochondrial counterpart. Clever selection of transcription and translation initiation sites enables the two isoforms to be localized and thus functional in their respective cellular compartments. But the two isoforms can also be stably expressed and function in the reciprocal compartments by insertion or removal of a mitochondrial targeting signal. Synteny and phylogeny analyses reveal that the AlaRS homologues of Vanderwaltozyma polyspora arose from a dual-functional common ancestor through whole-genome duplication (WGD). Moreover, the mitochondrial form has higher synonymous (1.6fold) and nonsynonymous (2.8fold) substitution rates than does its cytoplasmic counterpart, presumably due to a lesser constraint imposed on components of the mitochondrial translational apparatus. Asymmetric evolution confers the divergence between the AlaRS paralogues of Vanderwaltozyma polyspora. Phylogenetic relationships of yeast AlaRSs, overview); Vanderwaltozyma polyspora [Chang 2015]
- evolution (the enzyme belongs to the class IIa aminoacyl-tRNA synthestase family. Divergent alanyl-tRNA synthetase genes of Vanderwaltozyma polyspora descended from a common ancestor through whole-genome duplication followed by asymmetric evolution. Cytoplasmic and mitochondrial forms of a eukaryotic aminoacyl-tRNA synthetase (aaRS) are generally encoded by two distinct nuclear genes, one of eukaryotic origin and the other of mitochondrial origin. In most known yeasts, only the mitochondrial-origin alanyl-tRNA synthetase (AlaRS) gene is retained and plays a dual-functional role. The AlaRS homologues of Saccharomyces cerevisiae arose from a dual-functional common ancestor through whole-genome duplication (WGD), but retains only one copy of the AlaRS gene. Phylogenetic relationships of yeast AlaRSs, overview); Saccharomyces cerevisiae [Chang 2015]
- evolution (the enzyme belongs to the class IIa aminoacyl-tRNA synthetase family. Divergent alanyl-tRNA synthetase genes of Vanderwaltozyma polyspora descended from a common ancestor through whole-genome duplication followed by asymmetric evolution. Cytoplasmic and mitochondrial forms of a eukaryotic aminoacyl-tRNA synthetase (aaRS) are generally encoded by two distinct nuclear genes, one of eukaryotic origin and the other of mitochondrial origin. In most known yeasts, only the mitochondrial-origin alanyl-tRNA synthetase (AlaRS) gene is retained and plays a dual-functional role. In contrast, the yeast Tetrapisispora phaffii possesses two significantly diverged AlaRS gene homologues, one encoding the cytoplasmic form and the other its mitochondrial counterpart. Phylogenetic relationships of yeast AlaRSs, overview); Tetrapisispora phaffii [Chang 2015]
- evolution (the enzyme is constituted by three domains with an evolutionarily conserved modular arrangement: the N-terminal aminoacylation domain, the editing domain and the C-terminal domain (C-Ala). Alanyl-tRNA synthetases (AlaRSs) belong to class-II aminoacyl-tRNA synthetases); Bizionia argentinensis [Smal 2014]
- evolution (the sequence of appended C-terminal domain (C-Ala) of enzyme AlaRS diverged widely in the evolutionary progression to humans. During evolution, 19 aaRSs expanded by acquiring novel noncatalytic appended domains, which are absent from bacteria and many lower eukaryotes but confer extracellular and nuclear functions in higher organisms. AlaRS is the single exception, with an appended C-terminal domain (C-Ala) that is conserved from prokaryotes to humans but with a wide sequence divergence. In human cells, C-Ala is also a splice variant of AlaRS. Crystal structures of two forms of human C-Ala, and small-angle X-ray scattering of AlaRS, show that the large sequence divergence of human C-Ala reshaped C-Ala in a way that changed the global architecture of AlaRS. This reshaping removed the role of C-Ala in prokaryotes for docking tRNA and instead repurposed it to form a dimer interface presenting a DNA-binding groove. This groove cannot form with the bacterial ortholog. Direct DNA binding by human C-Ala, but not by bacterial C-Ala. Instead of acquiring a special appended domain, a new AlaRS architecture has benn created by diversifying a preexisting domain); Homo sapiens [Sun 2016]
- malfunction (enzyme mutations are associated with infantile mitochondrial cardiomyopathy); Homo sapiens [Goetz 2011]
- malfunction (importance of the mtARS proteins for mitochondrial pathophysiology since nearly every nuclear gene for mtARS (out of 19) is recognized as a disease gene for mitochondrial disease. Mutations in the AARS2 gene for mitochondrial alanyl-tRNA synthetase (mtAlaRS) is observed both in patients with infantile-onset cardiomyopathy and in patients with childhood to adulthood-onset leukoencephalopathy. The cardiomyopathy phenotype results from a single allele, causing an amino acid change R592W in the editing domain of AARS2, whereas the leukodystrophy mutations are located in other domains of the synthetase. All mutations reduce the aminoacylation activity of the synthetase, because all mtAlaRS domains contribute to tRNA binding for aminoacylation. The cardiomyopathy mutations severely compromise aminoacylation whereas partial activity is retained by the mutation combinations found in the leukodystrophy patients. Molecular basis of the distinct tissue-specific phenotypic outcomes of enzyme mutantions, structure analysis and homology modeling, overview); Homo sapiens [Euro 2015]
- physiological function (alanyl-tRNA synthetases (AlaRSs) play an essential role in the early events of protein synthesis by catalyzing the conjugation of amino acids to their cognate transfer RNAs. The C-terminal domain, C-Ala, plays an essential role in enzyme activity); Bizionia argentinensis [Smal 2014]
- physiological function (the accuracy of mitochondrial protein synthesis is dependent on the coordinated action of nuclear-encoded mitochondrial aminoacyl-tRNA synthetases (mtARSs) and the mitochondrial DNA-encoded tRNAs. The mitochondrial alanyl-tRNA synthetase (mtAlaRS) differs from the other mtARSs because in addition to the aminoacylation domain, it has a conserved editing domain for deacylating tRNAs that have been mischarged within correct amino acids); Homo sapiens [Euro 2015]
- physiological function (the relatively modest specificity of the AlaRS editing domain may provide a rationale for the widespread phylogenetic distribution of AlaX free-standing editing domains, thereby contributing a further mechanism to lower concentrations of misacylated tRNAAla); Escherichia coli [Pasman 2011]

Expression:
- differential regulation of gene expression of ALA genes in yeast species, overview; Vanderwaltozyma polyspora, Tetrapisispora phaffii, Saccharomyces cerevisiae [Chang 2015]

Localisation:
- an isolated 23 kDa appended C-terminal domain (C-Ala), consisting of the C-terminal 757968 amino acids, locates in the nucleus; Homo sapiens [Sun 2016]
- isozyme pattern of expression and localization, overview; Saccharomyces cerevisiae [Huang 2006]
- the yeast Tetrapisispora phaffii possesses two significantly diverged AlaRS gene homologues, one encoding the cytoplasmic form and the other its mitochondrial counterpart; Tetrapisispora phaffii [Chang 2015]
- the yeast Vanderwaltozyma polyspora possesses two significantly diverged AlaRS gene homologues, one encoding the cytoplasmic form and the other its mitochondrial counterpart. Clever selection of transcription and translation initiation sites enables the two isoforms to be localized and thus functional in their respective cellular compartments. But the two isoforms can also be stably expressed and function in the reciprocal compartments by insertion or removal of a mitochondrial targeting signal; Vanderwaltozyma polyspora [Chang 2015]
- cytoplasm; Bos taurus, Sus scrofa, Saccharomyces cerevisiae, Drosophila melanogaster, Vanderwaltozyma polyspora, Tetrapisispora phaffii [Walker 1983, Webster 1961, Tang 2004, Lovato 2004, Huang 2006, Chang 2015]
- mitochondrion; Bos taurus, Drosophila melanogaster, Saccharomyces cerevisiae, Homo sapiens, Vanderwaltozyma polyspora, Tetrapisispora phaffii [Walker 1983, Chihade 2000, Tang 2004, Lovato 2004, Goetz 2011, Euro 2015, Chang 2015]
- mitochondrion (very poor mitochondrial targeting activity of the ALA1 leader peptide, mapping of the mitochondrial targeting signal, overview); Saccharomyces cerevisiae [Huang 2006]

Source tissue:
- isozyme pattern of expression and localization, overview; Saccharomyces cerevisiae [Huang 2006]
- BHK-21 cell; Mesocricetus auratus [Wang 2004]
- liver; Bos taurus, Rattus norvegicus, Sus scrofa [Walker 1983, Holley 1959, Webster 1961, Hilderman 1977]
- silk gland (posterior); Bombyx mori [Dignam 1984, Nishio 1984]

Variants:
- K12 strain KL386 that carries the gene on a recombinant pBR322 plasmid; Escherichia coli [Putney 1981]
- a truncated enzyme comparising the N-terminal 700 amino acids forms a monomeric protein possessing similar aminoacylation activity like the wild-type enzyme, and construction of N461 truncated enzyme. Aminoacylation activity assay after refolding from denatured state reveals that the monomeric mutants are unable to regain their activity, whereas the dimeric full-length alaRS gets back similar activity as the native enzyme; Escherichia coli [Banerjee 2015]
- construction of an isolated appended C-terminal domain (C-Ala) consisting of the C-terminal 757968 amino acids, the 23 kDa protein forms dimers as well as monomers, and locates in the nucleus; Homo sapiens [Sun 2016]
- engineering of the enzyme by introduction of a mutation that compensates for a deletion; Escherichia coli [Schimmel 1990]
- generation of Saccharomyces cerervisiae ALA1 chimeric fusion proteins with ALA1 and ALA2 from Vanderwaltozyma polyspora and Tetrapisispora phaffii, overview; Saccharomyces cerevisiae [Chang 2015]
- generation of Tetrapisispora phaffii ALA1 and ALA2 chimeric fusion proteins with ALA1 from Saccharomyces cerevisiae and Vanderwaltozyma polyspora ALA1 and ALA2, overview; Tetrapisispora phaffii [Chang 2015]
- generation of Vanderwaltozyma polyspora ALA1 and ALA2 chimeric fusion proteins with ALA1 from Saccharomyces cerevisiae and Tetrapisispora phaffii, overview; Vanderwaltozyma polyspora [Chang 2015]
- mutagenesis of the AlaRS editing active site; Escherichia coli [Pasman 2011]
- overexpression of the cytoplasmic isozyme enables it to overcome the compartmental barrier and function in the mitochondria as well, but deletion of as few as eight amino acid residues from its amino-terminus eliminates such a potential, the sequence upstream of the first in-frame AUG initiator not only carries an unusual initiation site, but also contributes to the pattern of protein expression and localization; Saccharomyces cerevisiae [Huang 2006]
- patient haplotypes around the AARS2 mutation, some patients show heterozygous mutations R592W/L155R, R592W/R329H, R592W/A961V, R592W/C218L, or R592W/Y539C, but the same pehnotype as homozygous R592W mutants. Mapping and function predictions of AARS2 mutations associated with cardiomyopathy and leukodystrophy; Homo sapiens [Euro 2015]
- temperature-sensitive mutation cdc64-1 might affect charging of tRNAAla and thereby initiation of cell division, the mutation causes G1 arrest in yeast cells corresponding to a type II Start phenotype, the mutant strain can be complemented by expression of the wild-type enzyme; Saccharomyces cerevisiae [Wrobel 1999]
- the needed tRNA interaction energy is further localized to non-specific RNA-binding determinants located in the region between amino acids 808 and 875; Escherichia coli [Beebe 2008]
- A77V (naturally occuring mutation of a catalytic residue. the mutant likely affects alanine binding resulting in either totally inactive enzyme or with little aminoacylation activity due to decreased affinity to alanine); Homo sapiens [Euro 2015]
- C290S (mutant enzymes with replacement of Cys residues, Cys76Ser, Cys290Ser, Cys412Ser, Cys665Ser. Mutation of Cys665 to serine induces a 120-fold decrease in catalytic efficiency); Escherichia coli [Wu 1994]
- C665S (mutant enzymes with replacement of Cys residues, Cys76Ser, Cys290Ser, Cys412Ser, Cys665Ser. Mutation of Cys665 to serine induces a 120-fold decrease in catalytic efficiency); Escherichia coli [Wu 1994]
- C666A (site-directed mutagenesis, the mutant shows reduced deacylation rates of tRNAAla compared to the wild-type enzyme); Escherichia coli [Pasman 2011]
- C666A/Q584H (Serine toxicity, experienced by a strain harboring an C666A/Q584H editing-defective alanyl-tRNA synthetase mutant, is rescued by an AlaXp-encoding transgene from Methanosarcina mazei. AlaXp is a free-standing editing domain homolog of AlaRS. Rescue is dependent on amino acid residues in AlaXp that are needed for its in vitro catalytic activity); Escherichia coli [Chong 2008]
- C666A/Q584H (aminoacylation activity is unchanged from that of wild-type. In contrast to the wild-type protein mutant protein mischarges Ser onto tRNAAla. Consistent with this mischarging, deacylation of Ser-tRNA Ala by the mutant protein is undetecable. Mutant protein is sensitive to high concentrations of serine); Escherichia coli [Chong 2008]
- C76S (mutant enzymes with replacement of Cys residues, Cys76Ser, Cys290Ser, Cys412Ser, Cys665Ser. Mutation of Cys665 to serine induces a 120-fold decrease in catalytic efficiency); Escherichia coli [Wu 1994]
- D235A (no improvement in the discrimination between alanine and serine); Escherichia coli [Guo 2009]
- D235E (no improvement in the discrimination between alanine and serine); Escherichia coli [Guo 2009]
- D235N (no improvement in the discrimination between alanine and serine); Escherichia coli [Guo 2009]
- D235Q (no improvement in the discrimination between alanine and serine); Escherichia coli [Guo 2009]
- DELTA1-437 (mutant protein containing a deleted aminoacylation domain: mutant protein is fully active for clearance of Ser-tRNAAla but it is inactive deacylate Ser-tRNAAla); Escherichia coli [Beebe 2008]
- DELTA1-437/731-875 (mutant protein containing a deleted aminoacylation domain: mutant protein is inactive for clearance of Ser-tRNAAla. Using RNA-binding assays, it is shown that the inactivity of the mutant correlates with a lack of binding of tRNAAla. However, at much higher concentrations, mutant is able of specifically deacylating misacylated tRNAAla. Thus, the catalytic site for editing is not disrupted instead, the reduction in editing activity results from a loss of affinity for tRNA); Escherichia coli [Beebe 2008]
- DELTA1-437/R693K (a region important for tRNA-specificity is further localized to a predicted strand-loop-strand motif within the region 438-875. Arg 693 is highly conserved. Mutant R693K has relaxed specificity for tRNAThr, and deacylated Ser-tRNAThr. Thus, the AlaRS editing domain shares a second, independent way to recognize tRNAAla); Escherichia coli [Beebe 2008]
- E405K (naturally occuring mutation of a structural residue within the tRNA recognition subdomain of the aminoacylation domain, the mutation leads to a partly reduced rate of tRNA aminoacylation due to structural instability in the tRNA recognition fold); Homo sapiens [Euro 2015]
- E664A (site-directed mutagenesis, the mutant shows reduced deacylation rates of tRNAAla compared to the wild-type enzyme); Escherichia coli [Pasman 2011]
- expression of truncated forms AlaRS-DELTAC, comprising the aminoacylation, tRNA-recognition, and editing domains, and AlaRS-C, comprising the dimerization domain; Archaeoglobus fulgidus [Naganuma 2009]
- F50C (naturally occuring mutation, leads to reduced rate of aminoacylation due to instability of alanine- and ATP-binding sites and impaired alanyl-adenylate formation); Homo sapiens [Euro 2015]
- G237A (mutation G237A introduces bulk into the alanine-binding pocket, with little other change in the pocket or the surrounding atoms. Shrinking of the alanine-binding pocket sharply raises the Km for alanine but does not greatly perturb the Km for serine); Escherichia coli [Guo 2009]
- G674D (site-directed mutagenesis, a point mutation in the C-terminal domain, the mutation produces a monomeric variant with a fivefold reduced aminoacylation activity compared to the wild-type enzyme); Escherichia coli [Banerjee 2015]
- G965R (naturally occuring mutation predicted to impair protein folding and stability resulting in loss of aminoacylation activity); Homo sapiens [Euro 2015]
- I667E (site-directed mutagenesis, the mutant shows reduced deacylation rates of tRNAAla compared to the wild-type enzyme); Escherichia coli [Pasman 2011]
- L155R (the mutation is associated with infantile mitochondrial cardiomyopathy); Homo sapiens [Goetz 2011]
- L73A (mutant enzymes with replacement of Lys73 with Gln, Asn, Ala or Glu show reduction in catalytic efficiency in aminoacylation assay. Glu substitution causes a 5-fold decrease in affinity for alanine); Escherichia coli [Filley 1993]
- L73E (mutant enzymes with replacement of Lys73 with Gln, Asn, Ala or Glu show reduction in catalytic efficiency in aminoacylation assay. Glu substitution causes a 5-fold decrease in affinity for alanine); Escherichia coli [Filley 1993]
- L73N (mutant enzymes with replacement of Lys73 with Gln, Asn, Ala or Glu show reduction in catalytic efficiency in aminoacylation assay. Glu substitution causes a 5-fold decrease in affinity for alanine); Escherichia coli [Filley 1993]
- L73Q (mutant enzymes with replacement of Lys73 with Gln, Asn, Ala or Glu show reduction in catalytic efficiency in aminoacylation assay. Glu substitution causes a 5-fold decrease in affinity for alanine); Escherichia coli [Filley 1993]
- Q584N (site-directed mutagenesis, the mutant shows reduced deacylation rates of tRNAAla compared to the wild-type enzyme); Escherichia coli [Pasman 2011]
- R199C (naturally occuring mutation of a catalytic residue involved in ATP binding, the mutantion leads to reduced rate of tRNA aminoacylation due to affected ATP-binding and impaired alanyl-adenylate formation); Homo sapiens [Euro 2015]
- R592W (a naturally occuring lethal mutation in the editing domain of AARS2 causing a cardiomyopathy phenotype, homology modeling of the AARS2 missense mutant, overview. The AARS2 cardiomyopathy mutation R592W is a common founder mutation and carried by all the identified patients with the severe infantile-onset phenotype); Homo sapiens [Euro 2015]
- R592W (the mutation is associated with infantile mitochondrial cardiomyopathy); Homo sapiens [Goetz 2011]
- R592W/A961V (naturally occuring lethal mutation R592W in gene AARS2 causing infantile cardiomyopathy, mutation A961V is predicted to impair protein folding and stability resulting in loss of aminoacylation activity); Homo sapiens [Euro 2015]
- R592W/C218L (naturally occuring lethal mutation R592W in gene AARS2 causing infantile cardiomyopathy, truncated mutant); Homo sapiens [Euro 2015]
- R592W/L155R (naturally occuring lethal mutation R592W in gene AARS2 causing infantile cardiomyopathy, mutation L155R is predicted to impair protein folding and stability resulting in loss of aminoacylation activity); Homo sapiens [Euro 2015]
- R592W/R329H (naturally occuring lethal mutation R592W in gene AARS2 causing infantile cardiomyopathy, mutation R329H is predicted to impair protein folding and stability resulting in loss of aminoacylation activity); Homo sapiens [Euro 2015]
- R592W/Y539C (naturally occuring lethal mutation R592W in gene AARS2 causing infantile cardiomyopathy. The Y539C mutation causes a dramatic decrease of aminoacylation rate due to impaired tRNA binding and positioning of the 3'-end within the active site); Homo sapiens [Euro 2015]
- T567G (site-directed mutagenesis, the mutant shows reduced deacylation rates of tRNAAla compared to the wild-type enzyme); Escherichia coli [Pasman 2011]

Subunits:
- AlaRS consists of four parts: an N-terminal aminoacylation active-site domain, a tRNA-recognition module, an editing domain and a C-terminal oligomerization domain; Archaeoglobus fulgidus [Fukunaga 2007]
- alanyl-tRNA synthetase exists as a dimer in its native form and the C-terminal coiled-coil part plays an important role in the dimerization process. Dimerization is one of the key regulatory factors that is important in the proper folding and stability of Escherichia coli alaRS; Escherichia coli [Banerjee 2015]
- an isolated appended C-terminal domain (C-Ala), consisting of the C-terminal 757968 amino acids, forms dimers as well as monomers, gel filtration; Homo sapiens [Sun 2016]
- decameric association complex in which dimeric AlaRS is the predominant species at 25°C; Escherichia coli [Sood 1996]
- the enzyme is constituted by three domains with an evolutionarily conserved modular arrangement: the N-terminal aminoacylation domain, the editing domain and the C-terminal domain (C-Ala). Enzyme secondary structure prediction, overview; Bizionia argentinensis [Smal 2014]
- dimer; Escherichia coli [Sood 1999]
- dimer (wild-type enzyme, gel filtration and sequence calculation); Homo sapiens [Sun 2016]
- homodimer (2 * 96000, analytical ultracentrifugation); Escherichia coli [Banerjee 2015]
- monomer; Homo sapiens [Shiba 1995]
- monomer (1 * 110000, SDS-PAGE); Bombyx mori [Dignam 1984]
- monomer (1 * 115000, SDS-PAGE, gel filtration in 6 M guanidine-HCl); Bombyx mori [Nishio 1984]
- monomer (1 * 118000, denaturing electrophoresis); Saccharomyces cerevisiae [Kern 1981]
- monomer (1 * 128000, SDS-PAGE); Saccharomyces cerevisiae [Bhanot 1974]
- monomer (1 * 18152, crystal structure analysis, two-domain structure consisting of seven antiparallel beta-sheets and six helices); Pyrococcus horikoshii [Ishijima 2006]
- monomer (1 * 96000, recombinant His-tagged enzyme, SDS-PAGE); Escherichia coli [Barends 2000]
- tetramer (4 * 95000 (alpha), SDS-PAGE); Escherichia coli [Putney 1981]
- tetramer (4 * 95000, SDS-PAGE); Escherichia coli [Schimmel 1990]

References:
[Bhanot 1974] Bhanot, O.S.; Kucan, Z.; Aoyagi, S.; Lee, F.C.; Chambers, R.W. Purification of tyrosine:tRNA ligase, valine:tRNA ligase, alanine:tRNA ligase, and isoleucine:tRNA ligase from Saccharomyces cerevisiae alphaS288C (1974), Methods Enzymol., 29E, 547-576.
[Walker 1983] Walker, E.J.; Treacy, G.B.; Jeffrey, P.D. Molecular weights of mitochondrial and cytoplasmic aminoacyl-tRNA synthetases of beef liver and their complexes (1983), Biochemistry, 22, 1934-1941.
[Dignam 1984] Dignam, S.S.; Dignam, J.D. Glycyl- and alanyl-tRNA synthetases from Bombyx mori. Purification and properties (1984), J. Biol. Chem., 259, 4043-4048.
[Schimmel 1990] Schimmel, P. Alanine transfer synthetase. Structure-function relationships and molecular recognition of transfer RNA (1990), Adv. Enzymol. Relat. Areas Mol. Biol., 63, 233-270.
[Sood 1996] Sood, S.M.; Slattery, C.W.; Filley, S.J.; Wu, M.X.; Hill, K.A. Further characterization of Escherichia coli alanyl-tRNA synthetase (1996), Arch. Biochem. Biophys., 328, 295-301.
[Shiba 1995] Shiba, K.; Ripmaster, T.; Suzuki, N.; Nichols, R.; Plotz, P.; Noda, T.; Schimmel, P. Human alanyl-tRNA synthetase. Conservation in evolution of catalytic core and microhelix recognition (1995), Biochemistry, 34, 10340-10349.
[Filley 1993] Filley, S.J.; Hill, K.A.W. Amino acid substitutions at position 73 in motif 2 of Escherichia coli alanyl-tRNA synthetase (1993), Arch. Biochem. Biophys., 307, 46-51.
[Wu 1994] Wu, M.X.; Filley, S.J.; Xiong, J.; Lee, J.J.; Hill, K.A.W. A cysteine in the C-terminal region of alanyl-tRNA synthetase is important for aminoacylation activity (1994), Biochemistry, 33, 12260-12266.
[Holley 1959] Holley, R.W.; Goldstein, J. An alanine-dependent, ribonuclease-inhibited conversion of adenosine 5'-phosphate to adenosine triphosphate (1959), J. Biol. Chem., 234, 1765-1768.
[Webster 1961] Webster, G.C. Isolation of an alanine-activating enzyme from pig liver (1961), Biochim. Biophys. Acta, 49, 141-152.
[Hilderman 1977] Hilderman, R.H. Isolation of an activator macromolecule for alanyl-tRNA synthetase from rat liver (1977), Biochem. Biophys. Res. Commun., 77, 509-517.
[Putney 1981] Putney, S.D.; Sauer, R.T.; Schimmmel, P.R. Purification and properties of alanine tRNA synthetase from Escherichia coli (1981), J. Biol. Chem., 256, 198-204.
[Kern 1981] Kern, D.; Giege, R.; Ebel, J.P. Purification and some properties of alanyl- and leucyl-tRNA synthetases from baker's yeast (1981), Biochim. Biophys. Acta, 653, 83-90.
[Nishio 1984] Nishio, K.; Kawakami, M. Purification and properties of alanyl-tRNA synthetase from Bombyx mori. A monomeric enzyme (1984), J. Biochem., 96, 1867-1874.
[Sood 1999] Sood, S.M.; Wu, M.X.; Hill, K.A.; Slattery, C.W. Characterization of zinc-depleted alanyl-tRNA synthetase from Escherichia coli: role of zinc (1999), Arch. Biochem. Biophys., 368, 380-384.
[Barends 2000] Barends, S.; Wower, J.; Kraal, B. kinetic parameters for tmRNA binding to alanyl-tRNA synthetase and elongation factor Tu from Escherichia coli (2000), Biochemistry, 39, 2652-2658.
[Stepanov 2003] Stepanov, V.G.; Nyborg, J. tmRNA from Thermus thermophilus. Interaction with alanyl-tRNA synthetase and elongation factor Tu (2003), Eur. J. Biochem., 270, 463-475.
[Wrobel 1999] Wrobel, C.; Schmidt, E.V.; Polymenis, M. CDC64 encodes cytoplasmic alanyl-tRNA synthetase, Ala1p, of Saccharomyces cerevisiae (1999), J. Bacteriol., 181, 7618-7620.
[Chihade 2000] Chihade, J.W.; Brown, J.R.; Schimmel, P.R.; De Pouplana, L.R. Origin of mitochondria in relation to evolutionary history of eukaryotic alanyl-tRNA synthetase (2000), Proc. Natl. Acad. Sci. USA, 97, 12153-12157.
[Wang 2004] Wang, Y.; Sekiguchi, T.; Noguchi, E.; Nishimoto, T. A hamster temperature-sensitive alanyl-tRNA synthetase mutant causes degradation of cell-cycle related proteins and apoptosis (2004), J. Biochem., 135, 7-16.
[Tang 2004] Tang, H.L.; Yeh, L.S.; Chen, N.K.; Ripmaster, T.; Schimmel, P.; Wang, C.C. Translation of a yeast mitochondrial tRNA synthetase initiated at redundant non-AUG codons (2004), J. Biol. Chem., 279, 49656-49663.
[Lovato 2004] Lovato, M.A.; Swairjo, M.A.; Schimmel, P. Positional recognition of a tRNA determinant dependent on a peptide insertion (2004), Mol. Cell, 13, 843-851.
[Fukunaga 2007] Fukunaga, R.; Yokoyama, S. Crystallization and preliminary X-ray crystallographic study of alanyl-tRNA synthetase from the archaeon Archaeoglobus fulgidus (2007), Acta Crystallogr. Sect. F, 63, 224-228.
[Huang 2006] Huang, H.Y.; Tang, H.L.; Chao, H.Y.; Yeh, L.S.; Wang, C.C. An unusual pattern of protein expression and localization of yeast alanyl-tRNA synthetase isoforms (2006), Mol. Microbiol., 60, 189-198.
[Ishijima 2006] Ishijima, J.; Uchida, Y.; Kuroishi, C.; Tuzuki, C.; Takahashi, N.; Okazaki, N.; Yutani, K.; Miyano, M. Crystal structure of alanyl-tRNA synthetase editing-domain homolog (PH0574) from a hyperthermophile, Pyrococcus horikoshii OT3 at 1.45 A resolution (2006), Proteins, 62, 1133-1137.
[Chong 2008] Chong, Y.E.; Yang, X.L.; Schimmel, P. Natural homolog of tRNA synthetase editing domain rescues conditional lethality caused by mistranslation (2008), J. Biol. Chem., 283, 30073-30078.
[De Pascale 2008] De Pascale, G.; Lloyd, A.J.; Schouten, J.A.; Gilbey, A.M.; Roper, D.I.; Dowson, C.G.; Bugg, T.D. Kinetic characterisation of lipid II-Ala:alanyl tRNA ligase (MurN) from Streptococcus pneumoniae using semi-synthetic aminoacyl-lipid II substrates (2008), J. Biol. Chem., 283, 34571-34579.
[Beebe 2008] Beebe, K.; Mock, M.; Merriman, E.; Schimmel, P. Distinct domains of tRNA synthetase recognize the same base pair (2008), Nature, 451, 90-93.
[Guo 2009] Guo, M.; Chong, Y.E.; Shapiro, R.; Beebe, K.; Yang, X.L.; Schimmel, P. Paradox of mistranslation of serine for alanine caused by AlaRS recognition dilemma (2009), Nature, 462, 808-812.
[Naganuma 2009] Naganuma, M.; Sekine, S.; Fukunaga, R.; Yokoyama, S. Unique protein architecture of alanyl-tRNA synthetase for aminoacylation, editing, and dimerization (2009), Proc. Natl. Acad. Sci. USA, 106, 8489-8494.
[Pasman 2011] Pasman, Z.; Robey-Bond, S.; Mirando, A.C.; Smith, G.J.; Lague, A.; Francklyn, C.S. Substrate specificity and catalysis by the editing active site of alanyl-tRNA synthetase from Escherichia coli (2011), Biochemistry, 50, 1474-1482.
[Goetz 2011] Goetz, A.; Tyynismaa, H.; Euro, L.; Ellonen, P.; Hyoetylaeinen, T.; Ojala, T.; Haemaelaeinen, R.H.; Tommiska, J.; Raivio, T.; Oresic, M.; Karikoski, R.; Tammela, O.; Simola, K.O.; Paetau, A.; Tyni, T.; Suomalainen, A. Exome sequencing identifies mitochondrial alanyl-tRNA synthetase mutations in infantile mitochondrial cardiomyopathy (2011), Am. J. Hum. Genet., 88, 635-642.
[Smal 2014] Smal, C.; Zanzoni, S.; D'Onofrio, M.; Molinari, H.; Cicero, D.; Assfalg, M. 1H, 15N and 13C chemical shift assignments of the C-Ala domain of the alanyl-tRNA synthetase of the psychrophilic bacterium Bizionia argentinensis sp. nov (2014), Biomol. NMR Assign., 8, 415-418 .
[Euro 2015] Euro, L.; Konovalova, S.; Asin-Cayuela, J.; Tulinius, M.; Griffin, H.; Horvath, R.; Taylor, R.W.; Chinnery, P.F.; Schara, U.; Thorburn, D.R.; Suomalainen, A.; Chihade, J.; Tyynismaa, H. Structural modeling of tissue-specific mitochondrial alanyl-tRNA synthetase (AARS2) defects predicts differential effects on aminoacylation (2015), Front. Genet., 6, 21 .
[Banerjee 2015] Banerjee, B.; Banerjee, R. Urea unfolding study of E. coli alanyl-tRNA synthetase and its monomeric variants proves the role of C-terminal domain in stability (2015), J. Amino Acids, 2015, 805681 .
[Chang 2015] Chang, C.P.; Chang, C.Y.; Lee, Y.H.; Lin, Y.S.; Wang, C.C. Divergent alanyl-tRNA synthetase genes of Vanderwaltozyma polyspora descended from a common ancestor through whole-genome duplication followed by asymmetric evolution (2015), Mol. Cell. Biol., 35, 2242-2253 .
[Sun 2016] Sun, L.; Song, Y.; Blocquel, D.; Yang, X.L.; Schimmel, P. Two crystal structures reveal design for repurposing the C-Ala domain of human AlaRS (2016), Proc. Natl. Acad. Sci. USA, 113, 14300-14305 .